Molybdenum cofactor biosynthesis
Organism: Homo sapiens
Source: UniProt keyword, keyword

Members (6):
- GPHN, MOCOS, MOCS1, MOCS2, MOCS3, NFS1